MNXR150941: geranylgeranyl-diphosphate diphosphate-lyase (cembrene-C-forming)

Reaction: diphosphate + cembrene C = (2E,6E,10E)-geranylgeranyl diphosphate
Mass and charge balanced.
Compounds:
- diphosphate (MNXM11; chebi:33019), HO7P2, charge -3, SMILES [H]OP(=O)([O-])OP(=O)([O-])[O-]
- cembrene C (MNXM728814; chebi:82798), C20H32, charge 0, SMILES CC(C)=C1C/C=C(\C)CC/C=C(\C)CC/C=C(\C)CC1
- (2E,6E,10E)-geranylgeranyl diphosphate (MNXM728266; chebi:58756), C20H33O7P2, charge -3, SMILES CC(C)=CCC/C(C)=C/CC/C(C)=C/CC/C(C)=C/COP(=O)([O-])OP(=O)([O-])[O-]
EC numbers: 4.2.3.148 (cembrene C synthase)

The same reaction in each source database:
- KEGG R10896 (geranylgeranyl-diphosphate diphosphate-lyase (cembrene-C-forming)): Geranylgeranyl diphosphate <=> Cembrene C + Diphosphate
- Rhea 42988: (2E,6E,10E)-geranylgeranyl diphosphate = cembrene C + diphosphate
